EC 2.3.1.n7: 1-acylglycerophosphoethanolamine O-acyltransferase

Reaction catalysed:
- a 1-acyl-sn-glycero-3-phosphoethanolamine + an acyl-CoA = a 1,2-diacyl-sn-glycero-3-phosphoethanolamine + CoA
Other names: lysophosphatidylethanolamine acyltransferase
Comments:
- The enzyme mediates the conversion of lysophosphatidylethanolamine into phosphatidylethanolamine.
- The enzyme also catalyzes the acylation of lysophosphatidylserine into phosphatidylserine (cf. EC 2.3.1.n6).
- Prefers oleoyl-CoA as the acyl donor.
Class: Transferases (EC 2.-.-.-) > Acyltransferases (EC 2.3.-.-) > Transferring groups other than amino-acyl groups (EC 2.3.1.-)
Rhea reactions: a 1-acyl-sn-glycero-3-phosphoethanolamine + an acyl-CoA = a 1,2-diacyl-sn-glycero-3-phosphoethanolamine + CoA (RHEA:32995)
Pathways recorded on its proteins:
- Lipid metabolism; phospholipid metabolism (20)
- Phospholipid metabolism; CDP-diacylglycerol biosynthesis; CDP-diacylglycerol from sn-glycerol 3-phosphate (1)

Swiss-Prot proteins (23 in 11 organisms):
- Arabidopsis thaliana (Mouse-ear cress): LPEAT1 (Q8L7R3), LPEAT2 (Q8S8S2), LPCAT1 (F4IDU4), LPCAT2 (Q9CAN8)
- Bos taurus (Bovine): LPCAT3 (Q3SZL3)
- Caenorhabditis elegans: mboa-6 (O01925)
- Drosophila melanogaster (Fruit fly): oys (Q6NN55), frj (Q9VMD5)
- Gallus gallus (Chicken): mboat2 (Q5ZKL6)
- Homo sapiens (Human): LPCAT4 (Q643R3), MBOAT1 (Q6ZNC8), MBOAT2 (Q6ZWT7), LPCAT3 (Q6P1A2)
- Mus musculus (Mouse): Lpcat4 (Q6NVG1), Mboat1 (Q8BH98), Mboat2 (Q8R3I2), Lpcat3 (Q91V01)
- Rattus norvegicus (Rat): Mboat2 (Q3T1J2), Lpcat3 (Q5FVN0)
- Saccharomyces cerevisiae (strain ATCC 204508 / S288c) (Baker's yeast): ALE1 (Q08548), SLC1 (P33333)
- Xenopus laevis (African clawed frog): lpcat4 (Q6DCK1)
- Xenopus tropicalis (Western clawed frog) (Silurana tropicalis): lpcat4 (Q28C60)
